Organism: Homo sapiens

Subunits
Flap endonuclease 1 (FEN1, UniProt P39748), EC 3.1.-.-. Structure-specific nuclease with 5'-flap endonuclease and 5'-3' exonuclease activities involved in DNA replication and repair. During DNA replication, cleaves the 5'-overhanging flap structure that is generated by displacement synthesis when DNA polymerase encounters the 5'-end of a downstream Okazaki fragment. It enters the flap from the 5'-end and then tracks to cleave the flap base, leaving a nick for ligation. Also involved in the long patch base excision repair (LP-BER) pathway, by cleaving within the apurinic/apyrimidinic (AP) site-terminated flap. Acts as a genome stabilization factor that prevents flaps from equilibrating into structurs that lead to duplications and deletions. Also possesses 5'-3' exonuclease activity on nicked or gapped double-stranded DNA, and exhibits RNase H activity. Also involved in replication and repair of rDNA and in repairing mitochondrial DNA.
Checkpoint protein HUS1 (HUS1, UniProt O60921). Component of the 9-1-1 cell-cycle checkpoint response complex that plays a major role in DNA repair. The 9-1-1 complex is recruited to DNA lesion upon damage by the RAD17-replication factor C (RFC) clamp loader complex. Acts then as a sliding clamp platform on DNA for several proteins involved in long-patch base excision repair (LP-BER). The 9-1-1 complex stimulates DNA polymerase beta (POLB) activity by increasing its affinity for the 3'-OH end of the primer-template and stabilizes POLB to those sites where LP-BER proceeds; endonuclease FEN1 cleavage activity on substrates with double, nick, or gap flaps of distinct sequences and lengths; and DNA ligase I (LIG1) on long-patch base excision repair substrates. The 9-1-1 complex is necessary for the recruitment of RHNO1 to sites of double-stranded breaks (DSB) occurring during the S phase.
Cell cycle checkpoint protein RAD1 (RAD1, UniProt O60671), EC 3.1.11.2. Component of the 9-1-1 cell-cycle checkpoint response complex that plays a major role in DNA repair. The 9-1-1 complex is recruited to DNA lesion upon damage by the RAD17-replication factor C (RFC) clamp loader complex. Acts then as a sliding clamp platform on DNA for several proteins involved in long-patch base excision repair (LP-BER). The 9-1-1 complex stimulates DNA polymerase beta (POLB) activity by increasing its affinity for the 3'-OH end of the primer-template and stabilizes POLB to those sites where LP-BER proceeds; endonuclease FEN1 cleavage activity on substrates with double, nick, or gap flaps of distinct sequences and lengths; and DNA ligase I (LIG1) on long-patch base excision repair substrates. The 9-1-1 complex is necessary for the recruitment of RHNO1 to sites of double-stranded breaks (DSB) occurring during the S phase. Isoform 1 possesses 3'->5' double stranded DNA exonuclease activity.
Cell cycle checkpoint control protein RAD9A (RAD9A, UniProt Q99638), EC 3.1.11.2. Component of the 9-1-1 cell-cycle checkpoint response complex that plays a major role in DNA repair. The 9-1-1 complex is recruited to DNA lesion upon damage by the RAD17-replication factor C (RFC) clamp loader complex. Acts then as a sliding clamp platform on DNA for several proteins involved in long-patch base excision repair (LP-BER). The 9-1-1 complex stimulates DNA polymerase beta (POLB) activity by increasing its affinity for the 3'-OH end of the primer-template and stabilizes POLB to those sites where LP-BER proceeds; endonuclease FEN1 cleavage activity on substrates with double, nick, or gap flaps of distinct sequences and lengths; and DNA ligase I (LIG1) on long-patch base excision repair substrates. The 9-1-1 complex is necessary for the recruitment of RHNO1 to sites of double-stranded breaks (DSB) occurring during the S phase. RAD9A possesses 3'->5' double stranded DNA exonuclease activity. Its phosphorylation by PRKCD may be required for the formation of the 9-1-1 complex.

Enzyme or complex: FEN1-9-1-1 complex